BTAF1 (BTAF1 RNA polymerase II, B-TFIID transcription factor-associated, 170kDa (Mot1 homolog, S. cerevisiae))
Signalling relations curated in SPIKE. Organism: Homo sapiens.

- Interacts with: FBLN2 (IP) [PMID 16713569]; DBP [PMID 15140983]; TBP (IP) [PMID 16713569]